Interferon-alpha
Homo sapiens, Comparative Toxicogenomics Database, MeSH D016898

Interferon-alpha results in increased expression of mRNA:
- IL7R (PMID 30026298)

Interferon-alpha results in increased expression of protein:
- IL7R (PMID 30026298)

Interactions in context:
- Dronabinol inhibits the reaction [Interferon-alpha promotes the reaction [IL7 protein results in increased phosphorylation of STAT5A protein]] (PMID 30026298)
- Interferon-alpha promotes the reaction [IL7 protein results in increased phosphorylation of STAT5A protein] (PMID 30026298)
- Dronabinol inhibits the reaction [Interferon-alpha results in increased expression of IL7R mRNA] (PMID 30026298)
- Dronabinol inhibits the reaction [Interferon-alpha results in increased expression of IL7R protein] (PMID 30026298)
- [Poly I-C co-treated with Interferon-alpha] results in increased activity of OAS1 protein (PMID 26055709)
- [[Poly I-C co-treated with Interferon-alpha] results in increased activity of OAS1 protein] which results in increased abundance of 2',5'-oligoadenylate (PMID 26055709)
- Dronabinol inhibits the reaction [Interferon-alpha results in increased phosphorylation of and results in increased activity of STAT1 protein] (PMID 30026298)
- Interferon-alpha results in increased phosphorylation of and results in increased activity of STAT1 protein (PMID 30026298)

Effects on cell and tissue processes:
- Dronabinol inhibits the reaction [Interferon-alpha promotes the reaction [IL7 protein results in increased positive regulation of cell population proliferation]], in T-Lymphocytes (PMID 30026298)
- Interferon-alpha promotes the reaction [IL7 protein results in increased positive regulation of cell population proliferation], in T-Lymphocytes (PMID 30026298)
- Interferon-alpha results in increased positive regulation of type I interferon-mediated signaling pathway, in Dendritic Cells (PMID 27385120)
- Interferon-alpha results in increased positive regulation of type I interferon-mediated signaling pathway, in Monocytes (PMID 27385120)
- [Interferon-alpha results in increased positive regulation of type I interferon-mediated signaling pathway] which results in decreased positive stranded viral RNA replication, in Dendritic Cells (PMID 27385120)
- [Interferon-alpha results in increased positive regulation of type I interferon-mediated signaling pathway] which results in decreased positive stranded viral RNA replication, in Monocytes (PMID 27385120)
